Reaction: water (CHEBI:15377) + 2'-deoxyuridine (CHEBI:16450) => uracil (CHEBI:17568) + 2-deoxy-D-ribofuranose (CHEBI:90761)

Mechanism proposal 1 (rating 3 of 3): This mechanism represents the steric contortion mechanism. Here the tetrahedral distortion is imposed by the structurally rigid walls of the active site, formed by Tyr and Phe residues. The enzyme centre flattens the pucker ring of the uridine deoxyribose, raising the glycosylic bond to a semi-axial position, allowing pi-sigma* overlap. This stereoelectronic effect increases in strength as the substrate is further distorted towards the transition state. As the transition state move towards a tetrahedral geometry, and glycosylic bond rotation occurs, an anomeric effect is coupled to the pi systems of the uracil ring, resulting in orbital overlap of the glycosylic bond and the carbonyl C2 and C4 pi systems. The developing negative charge of the transition state is stabilised by hydrogen bonding to His-187. The enzyme funnels binding energy for use is catalysis by employing substrate distortions to couple two stereoelectronic effects to promote efficient catalysis. The abasic nucleotide relaxes into a more puckered conformation and withdraws from the enzyme while uracil tilts deeper into the active site, improving its stacking interactions with the Phe residue present. These rearrangements lower the product's energies relative to the reactant's, reducing the strain within the active site and allowing the enzyme to bind preferentially to the products.
Step 1. The structural constraints imposed upon the uridine deoxyribose ring by Tyr 66 and Phe 77 induce unimolecular elimination to form a transient oxonium species and an anionic precursor of uracil
Step 2. The transient oxonium species is attacked by water, forming the 1-alpha hydroxy group of the D-ribose product. The anionic intermediate is stabilised though hydrogen bonding to His187, and is then protonated from the attacking water.
Step 3. The intermediate tautomerises to form the uracil product.
Chemical components: bimolecular nucleophilic addition, intermediate terminated, overall product formed, native state of enzyme regenerated, tautomerisation (not keto-enol), overall reactant used, intermediate formation, reaction occurs outside the enzyme, proton transfer, intramolecular elimination
References: (PMID:10946228); (PMID:10090282); (PMID:11716455); (PMID:7697717); (PMID:7845459); (PMID:25252105); (PMID:25181003); (PMID:11607036); (PMID:11859082); (PMID:12590578); (PMID:10805771)

Mechanism proposal 2 (rating 2 of 3): This proposal represents the classical acid/base proposal carried out by a cationic His-187 and an absolutely conserved Asp-64. Here the peptide carbonyl and side-chain carboxyl of Asp-64 activate a water molecule that attacks a weakened glycosylic bond. Destabilisation of the N1−C1‘ bond is brought about by distortion or protonation of the uracil O2 by His-187 Nε2.
Step 1. Asp64 abstracts a proton from the catalytic water molecule. The activated hydroxide then attacks the anomeric carbon in a nucleophilic substitution reaction.
Step 2. The intermediate abstracts a proton from Asp64 to regenerate the active site and form the final product.
Chemical components: overall product formed, bimolecular nucleophilic substitution, native state of enzyme regenerated, assisted tautomerisation (not keto-enol), overall reactant used, intermediate formation, proton transfer
References: (PMID:10200172)

Mechanism proposal 3 (rating 1 of 3): The imidazole group of His-187 catalyses a direct nucleophilic attack on the N1−C1‘ glycosylic bond of uracil and a second nucleophilic attack of a water molecule provides H- and OH-group addition to the N1 and C1‘ atoms, respectively.
Step 1. His187 initiates a nucleophilic attack on the anomeric carbon of the DNA base.
Step 2. The uracil undergoes tautomerisation and abstracts a proton from the catalytic water molecule, forming one of the final products and activating the water.
Step 3. The activated water then attacks the anomeric carbon of the enzyme bound sugar. This forms the final product and regenerates the active site.
Chemical components: enzyme-substrate complex formation, overall product formed, bimolecular nucleophilic substitution, native state of enzyme regenerated, enzyme-substrate complex cleavage, overall reactant used, intermediate formation, proton transfer
References: (PMID:7697717)

Mechanism proposal 4 (rating 1 of 3): This proposal represents the second acid/base proposal carried out by a neutral His-187 and an absolutely conserved Asp-64. Here His-187 activates a water molecule that attacks a weakened glycosylic bond.
Step 1. His-187 abstracts a proton from the catalytic water molecule. The activated hydroxide then attacks the anomeric carbon in a nucleophilic substitution reaction.
Step 2. The intermediate abstracts a proton from His-187 to regenerate the active site and form the final product.
Chemical components: overall product formed, bimolecular nucleophilic substitution, proton transfer, assisted tautomerisation (not keto-enol), overall reactant used, intermediate formation, native state of enzyme regenerated
References: (PMID:25181003)

Catalytic residues:
- Tyr66 (Tyr66 in PDB 1eug chain A, CATH 3.40.470.10): activator, steric role
- Phe77 (Phe77 in PDB 1eug chain A, CATH 3.40.470.10): activator, steric role
- His187 (His187 in PDB 1eug chain A, CATH 3.40.470.10): covalently attached, electrostatic stabiliser, hydrogen bond donor, nucleofuge, nucleophile, proton acceptor, proton donor
- Asp64 (Asp64 in PDB 1eug chain A, CATH 3.40.470.10): activator, electrostatic stabiliser, increase acidity, proton acceptor, proton donor

The enzyme is uridine nucleosidase (family I) (EC 3.2.2.3), M-CSA entry 71. Reference protein: ung (P12295) of Escherichia coli (strain K12).
Uracil-DNA glycosylase (UDG) are monofunctional glycosylases and initiate the base excision repair (BER) pathway for uracil by hydrolysing the N-C'1 glycosylic bond between a target uracil and an abasic site. The human BER cycle is important for restoring the chemical integrity of DNA. The uracil-DNA glycosylase superfamily consists of 6 smaller families, based on sequence alignments. Both human and E.coli UDG come under Family I and are also called UNGs. The enzyme mechanism has been hotly debated. Classically, an acid/base mechanism has been employed (mechanism proposal 2), but new evidence suggests a steric distortion of the DNA substrate catalyses the reaction in a mechanism similar to SN1 dissociation (mechanism proposal 1).
